Pathway figure: Proposed regulatory role of the phosphorylated isoform of GlgE as a molecular switch in Alpha-glucan synthesis in M
Paper: Mycobacterium tuberculosis Maltosyltransferase GlgE, a Genetically Validated Antituberculosis Target, Is Negatively Regulated by Ser/Thr Phosphorylation. Jade Leiba, et al. J Biol Chem. 2013 Jun 7;288(23):16546-16556. PMC3675590, F6
Possible Homo sapiens genes, matched automatically to the figure's text: PKN3, TREH

Caption: Proposed regulatory role of the phosphorylated isoform of GlgE as a molecular switch in α-glucan synthesis in M. tuberculosis. Distinct from the classic glycogen pathway, the newly identified GlgE pathway comprises four successive enzymatic steps from trehalose to an α-glucan polymer that may contribute to biosynthesis of cytosolic glycogen, capsular glucan, and/or methylglucose lipopolysaccharide-related α-glucan derivatives. In response to external stimuli, the mycobacterial Ser/Thr kinase PknB is autophosphorylated. This induces GlgE phosphorylation (P) on seven Ser/Thr residues. As a result, the maltosyltransferase activity of the Ser/Thr phosphorylated GlgE is inhibited.
